Compound: (-)-trans-Carveol
KEGG compound C00964

Properties:
- Formula: C10H16O
- Exact mass: 152.1201
- Mol weight: 152.23

Reactions:
- (S)-Limonene + Oxygen + [Reduced NADPH---hemoprotein reductase] <=> (-)-trans-Carveol + [Oxidized NADPH---hemoprotein reductase] + H2O (R02468, EC 1.14.14.51)
- (-)-trans-Carveol + NADP+ <=> (-)-Carvone + NADPH + H+ (R03114, EC 1.1.1.243)

Pathways:
- Monoterpenoid biosynthesis (map00902)
- Limonene and pinene degradation (map00903)
- Microbial metabolism in diverse environments (map01120)

Classification:
- Lipids > PR  Prenol lipids > PR01 Isoprenoids > PR0102 C10 isoprenoids (monoterpenes) > PR010209 Menthane monoterpenoids
- Phytochemical compounds > Terpenoids > Monoterpenoids (C10) > Cyclic monoterpenes

Cross-references:
- PubChem: 4215
- LIPIDMAPS: LMPR0102090005
- KNApSAcK: C00000814
- NIKKAJI: J9.137E
